L-arginine biosynthesis in Saccharomyces cerevisiae (strain ATCC 204508 / S288c) (Baker's yeast)

Class: Amino-acid biosynthesis

Sub-pathway: L-ornithine and N-acetyl-L-glutamate from L-glutamate and N(2)-acetyl-L-ornithine (cyclic)
Step 1 of 1: Arginine biosynthesis bifunctional protein ArgJ, mitochondrial, gene ARG7 (YMR062C), UniProt Q04728, EC 2.3.1.35, 2.3.1.1
  N(2)-acetyl-L-ornithine + L-glutamate = N-acetyl-L-glutamate + L-ornithine [RHEA:15349]
  L-glutamate + acetyl-CoA = N-acetyl-L-glutamate + CoA + H(+) [RHEA:24292]
  Regulation: Inhibited by ornithine.
  Location: Mitochondrion matrix
  Evidence for the pathway: by sequence model

Sub-pathway: N(2)-acetyl-L-ornithine from L-glutamate
Step 1 of 4: Amino-acid acetyltransferase, mitochondrial, gene ARG2 (YJL071W), UniProt P40360, EC 2.3.1.1
  L-glutamate + acetyl-CoA = N-acetyl-L-glutamate + CoA + H(+) [RHEA:24292] PMID:11553611, PMID:391804
  Regulation: Feedback inhibition by L-arginine.
  Location: Mitochondrion
  Evidence for the pathway: experimental (PMID:11553611, PMID:391804)
Step 1 of 4: Arginine biosynthesis bifunctional protein ArgJ, mitochondrial, gene ARG7 (YMR062C), UniProt Q04728, EC 2.3.1.35, 2.3.1.1
  N(2)-acetyl-L-ornithine + L-glutamate = N-acetyl-L-glutamate + L-ornithine [RHEA:15349]
  L-glutamate + acetyl-CoA = N-acetyl-L-glutamate + CoA + H(+) [RHEA:24292]
  Regulation: Inhibited by ornithine.
  Location: Mitochondrion matrix
  Evidence for the pathway: by sequence model
Step 2 of 4: Protein ARG5,6, mitochondrial, gene ARG5,6 (YER069W), UniProt Q01217, EC 1.2.1.38, 2.7.2.8
  N-acetyl-L-glutamate 5-semialdehyde + phosphate + NADP(+) => N-acetyl-L-glutamyl 5-phosphate + NADPH + H(+) [RHEA:21588] PMID:1851947
  N-acetyl-L-glutamate + ATP => N-acetyl-L-glutamyl 5-phosphate + ADP [RHEA:14629] PMID:1851947
  Regulation: The kinase activity is inhibited by arginine.
  Location: Mitochondrion
Step 3 of 4: Protein ARG5,6, mitochondrial, gene ARG5,6 (YER069W), UniProt Q01217, EC 1.2.1.38, 2.7.2.8
  N-acetyl-L-glutamate 5-semialdehyde + phosphate + NADP(+) => N-acetyl-L-glutamyl 5-phosphate + NADPH + H(+) [RHEA:21588] PMID:1851947
  N-acetyl-L-glutamate + ATP => N-acetyl-L-glutamyl 5-phosphate + ADP [RHEA:14629] PMID:1851947
  Regulation: The kinase activity is inhibited by arginine.
  Location: Mitochondrion
Step 4 of 4: Acetylornithine aminotransferase, mitochondrial, gene ARG8 (YOL140W), UniProt P18544, EC 2.6.1.11
  N-acetyl-L-glutamate 5-semialdehyde + L-glutamate => N(2)-acetyl-L-ornithine + 2-oxoglutarate [RHEA:18049] PMID:2199330
  Cofactors: pyridoxal 5'-phosphate
  Location: Mitochondrion matrix
  Function: catalyzes the conversion of N-acetylglutamate-gamma-semialdehyde (NAGSA) to N-acetylornithine in arginine biosynthesis.
  Evidence for the pathway: curator inference (PMID:2199330)

Sub-pathway: carbamoyl phosphate from bicarbonate
Step 1 of 1: Carbamoyl phosphate synthase arginine-specific small chain, gene CPA1 (YOR303W), UniProt P07258, EC 6.3.5.5
  hydrogencarbonate + L-glutamine + 2 ATP + H2O = carbamoyl phosphate + L-glutamate + 2 ADP + phosphate + 2 H(+) [RHEA:18633] PMID:206535, PMID:206652, PMID:5856369
  L-glutamine + H2O = L-glutamate + NH4(+) [RHEA:15889] PMID:206535, PMID:206652
  Location: Cytoplasm
  Function: Small subunit of the arginine-specific carbamoyl phosphate synthase (CPSase). CPSase catalyzes the formation of carbamoyl phosphate from the ammonia moiety of glutamine, carbonate, and phosphate donated by ATP, constituting the first step of 2 biosynthetic pathways, one leading to arginine and/or urea and the other to pyrimidine nucleotides. The small subunit (glutamine amidotransferase) binds and cleaves glutamine to supply the large subunit with the substrate ammonia.
  Evidence for the pathway: curator inference (PMID:5856369)
Step 1 of 1: Carbamoyl phosphate synthase arginine-specific large chain, gene CPA2 (YJR109C), UniProt P03965, EC 6.3.4.16, 6.3.5.5
  hydrogencarbonate + L-glutamine + 2 ATP + H2O = carbamoyl phosphate + L-glutamate + 2 ADP + phosphate + 2 H(+) [RHEA:18633] PMID:206535, PMID:206652, PMID:5856369
  hydrogencarbonate + NH4(+) + 2 ATP = carbamoyl phosphate + 2 ADP + phosphate + 2 H(+) [RHEA:18029] PMID:206535, PMID:206652, PMID:5856369
  Cofactors: Mg(2+), Mn(2+)
  Location: Cytoplasm
  Evidence for the pathway: curator inference (PMID:5856369)

Sub-pathway: L-arginine from L-ornithine and carbamoyl phosphate
Step 1 of 3: Ornithine carbamoyltransferase, gene ARG3 (YJL088W), UniProt P05150, EC 2.1.3.3
  carbamoyl phosphate + L-ornithine = L-citrulline + phosphate + H(+) [RHEA:19513]
  Regulation: Forms a stable complex with CAR1 in the presence of ornithine and arginine. In this complex CAR1 retains activity, but ARG3 activity is inhibited.
  Location: Cytoplasm
Step 2 of 3: Argininosuccinate synthase, gene ARG1 (YOL058W), UniProt P22768, EC 6.3.4.5
  L-citrulline + L-aspartate + ATP => 2-(N(omega)-L-arginino)succinate + AMP + diphosphate + H(+) [RHEA:10932] PMID:2897249, PMID:35347
  Location: Cytoplasm
  Function: Catalyzes the eighth step in arginine biosynthesis. Also has a catabolic function as the first enzyme of citrulline utilization as nitrogen source via arginine and the reactions involved in the arginase pathway.
  Evidence for the pathway: curator inference (PMID:2897249, PMID:35347)
Step 3 of 3: Argininosuccinate lyase, gene ARG4 (YHR018C), UniProt P04076, EC 4.3.2.1
  2-(N(omega)-L-arginino)succinate = fumarate + L-arginine [RHEA:24020]
